Reaction: S-adenosyl-L-methionine:protein-L-glutamate O-methyltransferase
KEGG reaction R02623

## Equation
S-Adenosyl-L-methionine + Protein glutamate <=> S-Adenosyl-L-homocysteine + Protein glutamate methyl ester

## Compounds
  S-Adenosyl-L-methionine (C00019, C15H22N6O5S)
  S-Adenosyl-L-homocysteine (C00021, C14H20N6O5S)
  Protein glutamate (C00614, C6H8N2O4R2)
  Protein glutamate methyl ester (C04142, C7H10N2O4R2)

## Substrate-product pairs
  S-Adenosyl-L-methionine / S-Adenosyl-L-homocysteine (RC00003)
  Protein glutamate / Protein glutamate methyl ester (RC00460)

## Enzymes
  protein-glutamate O-methyltransferase (EC 2.1.1.80)

## Cross-references
  RHEA: 24455
